Mtnr1b (MGI:MGI:2181726)
Organism: Mus musculus
Type: Gene Ontology causal activity model

Annotated activities:
- Mtnr1b has melatonin receptor activity [sequence alignment: PMID 8923472]
- Mtnr1b acts causally upstream of or within circadian rhythm [author statement supported by traceable reference: PMID 8923472]
Other statements:
- Mtnr1b (located in plasma membrane) [sequence alignment: PMID 8923472]